SLX1A-SULT1A3 (Homo sapiens): relations recorded in Comparative Toxicogenomics Database

SLX1A-SULT1A3 is affected by acrolein [PMID 32699268]; alpha-pinene [PMID 32699268]; doxorubicin [PMID 29803840]; ozone [PMID 32699268]; volatile organic compound [PMID 32699268].